Pathway figure: Concanavalin A-induced autoimmune hepatitis model in mice: Mechanisms and future outlook
Paper: Concanavalin A-induced autoimmune hepatitis model in mice: Mechanisms and future outlook. Yang Liu, et al. Open Life Sci. 2022;17(1):91-101. PMC8886606, F3

Caption: The microcirculation disturbance mechanism related to the foundation of Con A-induced AIH mouse model. Con A first caused a significant decrease in blood flow in the hepatic sinusoid after being administrated. Thereafter, abnormally activated T cells immediately produce a large amount of IFN-γ and TNF-α, and then the STAT1 signaling pathway is activated to promote the SECs and KCs to synergistically express tissue factor (TF). TF facilitated the fibrinogen agglutinating into fibrin clots as a type of starting factor of coagulation reaction. TNF-α triggered the production of plasminogen activator inhibitor type 1 to inhibit the anticoagulant pathway by suppressing the degradation of fibrin clots into fibrinogen degradation product. SECs and KCs could also express TF after adhering to Con A directly. All of them worked together to result in hypercoagulation and form numerous microthrombi, which would eventually contribute to the necrosis of hepatocytes. The anti-clotting agent, such as heparin, has significant protective effects on the hepatic injury induced by lectin through inhibiting the clotting activity.
